A compound

Properties:
Formula: C10H16O
Exact mass: 152.1201
Mol weight: 152.23

Reactions:
(-)-Carvone + Reduced acceptor <=> this compound + Acceptor (R06373, EC 1.3.99.25)
(1R,2R,4R)-Dihydrocarveol + NAD+ <=> this compound + NADH + H+ (R06376, EC 1.1.1.296)
(1R,2S,4R)-Neo-dihydrocarveol + NAD+ <=> this compound + NADH + H+ (R06378, EC 1.1.1.296)
this compound <=> (1S,4R)-Iso-dihydrocarvone (R06380)
this compound + NADPH + Oxygen + H+ <=> (4R,7R)-4-Isopropenyl-7-methyl-2-oxo-oxepanone + NADP+ + H2O (R06386, EC 1.14.13.105)

Pathways:
Limonene and pinene degradation (map00903)
Microbial metabolism in diverse environments (map01120)
Degradation of aromatic compounds (map01220)

Classification:
Lipids > PR  Prenol lipids > PR01 Isoprenoids > PR0102 C10 isoprenoids (monoterpenes) > PR010209 Menthane monoterpenoids

The compound described above: (1R,4R)-Dihydrocarvone
KEGG compound C11398

Cross-references:
PubChem: 13572
ChEBI: 154
LIPIDMAPS: LMPR0102090033
KNApSAcK: C00033439 C00037051
NIKKAJI: J995.644A
